Relations of Homo sapiens PLAT in Comparative Toxicogenomics Database, through Pathway Commons
Pathway Commons computed the links between genes from records about chemicals. Many just mean that two genes share a chemical or a treatment in the cited papers.

PLAT changes the state of CDH5 [PMID 23876515]; TJP1 [PMID 23876515].
PLAT controls expression of CDH5; CLDN5; OCLN; VCAM1 [PMID 29651748].
PLAT has its expression controlled by INS [PMID 28628672]; LPA; NFE2L2 [PMID 33451022]; NOG [PMID 27188386]; TGFB1 [PMID 30165855]; TNF.
PLAT has its state changed by ABCB1 [PMID 11107162, 15112361, 18419748, 21436125]; ADIPOQ [PMID 3119194, 19081562]; AKR1C3 [PMID 3119194, 19010312, 20036328]; AQP7 [PMID 11972053, 33451022]; AQP9 [PMID 11972053, 19341753, 33451022]; AS3MT [PMID 28537708, 33451022]; ASAH1 [PMID 10399097, 11107162]; ATOX1 [PMID 11681624, 32278528]; ATP7A [PMID 11350187, 11681624, 14985339, 15467011, 15923132, 21336677 and 5 more]; ATP7B [PMID 11681624, 16549536, 24368744, 24522273, 32278528]; BMP15 [PMID 3119194, 22366471]; BMP2 [PMID 3119194, 23313114]; CGA [PMID 3119194, 19501113, 20378682, 22451503]; CGB3 [PMID 3119194, 8263139, 18191855, 19368227, 20130263, 22429990 and 2 more]; CGB5 [PMID 3119194, 8263139, 18191855, 19368227, 20130263, 22429990 and 2 more]; CGB8 [PMID 3119194, 8263139, 18191855, 19368227, 20130263, 22429990 and 2 more]; CLDN3 [PMID 11681624, 23053666]; CLDN4 [PMID 11681624, 23053666]; COMT [PMID 3119194, 15288375]; CTSL [PMID 23968587, 33451022]; CYP19A1 [PMID 3119194, 9435150, 16024248, 16030167, 16054388, 16569475 and 4 more]; CYP1A1 [PMID 3119194, 31374317]; CYP2C19 [PMID 3119194, 9714305]; DEGS1 [PMID 11107162]; ESR1 [PMID 3119194, 16061840].
PLAT has its state changed by ESRRA [PMID 3119194, 20351196]; FASN [PMID 11107162, 26670611]; FGF8 [PMID 3119194]; FGF9 [PMID 3119194, 22798350]; FSHB [PMID 3119194, 8263139, 17028438, 18535249, 19081562, 19501113 and 12 more]; GDF9 [PMID 3119194, 22366471]; GPX1 [PMID 11107162, 11502879]; GSTO1 [PMID 16930657, 33451022]; HSD17B1 [PMID 3119194, 16054388, 18855374]; HSD17B12 [PMID 3119194, 16166196, 17280614, 17641292]; HSD17B2 [PMID 3119194, 16054388]; HSD17B4 [PMID 3119194, 16054388]; HSD17B7 [PMID 3119194, 16054388]; IGF1 [PMID 3119194, 17656051, 19081562, 21239528, 21315524, 22798350 and 2 more]; IGF2 [PMID 3119194, 24055520]; LHB [PMID 3119194, 8263139, 19394185, 23433069]; MTHFR [PMID 11681624, 24583748]; NAMPT [PMID 3119194, 23315983]; NFE2L2 [PMID 33451022]; PNP [PMID 12928150, 19248796, 33451022]; PRL [PMID 2943108, 3119194, 12650681]; SCO1 [PMID 11681624, 21563821]; SCO2 [PMID 11681624, 21563821, 23345593]; SELENBP1 [PMID 11681624, 23720494]; SLC22A1 [PMID 18419748, 24947867].
PLAT has its state changed by SLC31A1 [PMID 11681624, 25594011, 32278528]; SLC31A2 [PMID 11681624, 24522273]; SLCO1A2 [PMID 18419748, 24947867]; SLCO1B1 [PMID 16479312, 18419748, 24947867, 33451022]; SLCO1B3 [PMID 18419748, 24947867]; SLCO2A1 [PMID 18419748, 24947867]; SLCO2B1 [PMID 18419748, 24947867]; SLCO5A1 [PMID 18419748, 24947867]; SMIM1 [PMID 11681624, 23720494]; SMPD1 [PMID 11107162]; SMPD2 [PMID 11107162, 20518072]; SPHK1 [PMID 11107162, 26045781]; SULT1E1 [PMID 3119194]; TGFB1 [PMID 3119194, 18635743]; TNF [PMID 3119194, 11107162, 16030167]; TP53 [PMID 11107162, 12967322]; UGCG [PMID 11107162, 25195822].
PLAT is affected by (+)-catechin [PMID 11236827, 17478321]; (-)-epigallocatechin 3-gallate [PMID 12628509]; 1-chloro-2,4-dinitrobenzene [PMID 17374397]; 17alpha-ethynylestradiol [PMID 12618251, 15157790, 15288212]; 17beta-estradiol [PMID 3119194, 15219790, 17393018, 19619570, 20823114, 20838740 and 5 more]; 2,2',5,5'-tetrachlorobiphenyl [PMID 36804509]; 2,3,7,8-Tetrachlorodibenzofuran [PMID 3119194]; 2,3,7,8-tetrachlorodibenzodioxine [PMID 3119194, 19619570, 19770486]; 2,6-di-tert-butyl-4-methylphenol [PMID 10856522]; 2-palmitoylglycerol [PMID 37199045]; 3-isobutyl-1-methyl-7H-xanthine [PMID 28628672]; 4,4'-sulfonyldiphenol [PMID 28628672]; 4-(ethoxymethylene)-2-phenyloxazol-5-one [PMID 17374397]; 5-fluorouracil [PMID 16101138]; 8-Br-cAMP [PMID 20147733]; 9-cis-retinoic acid [PMID 15982314]; Arsenic Trioxide [PMID 20458559, 22521957]; BKM120 [PMID 36139627]; CGP 52608 [PMID 28238834]; Copper [PMID 11681624]; DDT [PMID 25014179]; KT 5823 [PMID 15733978]; Nicotine [PMID 11166759, 17151781, 18986645]; Resveratrol [PMID 11236827]; Ro 41-5253 [PMID 7556191].
PLAT is affected by S-(1,2-dichlorovinyl)-L-cysteine [PMID 35811015]; SB-202190 [PMID 18419748]; Trolox [PMID 25790727, 33451022]; actinomycin D [PMID 11236827]; aflatoxin B1 [PMID 19770486, 22100608]; aldehyde [PMID 25014914]; all-trans-4-oxoretinoic acid [PMID 15982314]; all-trans-retinoic acid [PMID 8018658, 11775254, 15982314, 16012519, 16604517, 17138961 and 4 more]; aminoguanidine [PMID 10856522]; aristolochic acid A [PMID 33212167]; arsenite(3-) [PMID 11864708, 33451022]; benzo[a]pyrene [PMID 20064835, 21569818, 31255691]; beta-naphthoflavone [PMID 32151702]; bexarotene [PMID 17178900]; bisphenol A [PMID 23019147, 30951980, 31601247, 36828454]; bucladesine [PMID 20823114]; butan-1-ol [PMID 29432896]; butanal [PMID 26079696]; cadmium atom [PMID 21694771, 33952801]; cannabidiol [PMID 31250491]; cannabinoid [PMID 31250491]; carbamazepine [PMID 25979313]; ceramide [PMID 11107162]; cisplatin [PMID 21151649, 27392435]; copper(II) sulfate [PMID 19549813].
PLAT is affected by cyclosporin A [PMID 19159671, 22147139]; cytarabine [PMID 21198554]; cytochalasin D [PMID 12371961]; dexamethasone [PMID 1656149, 3127913, 25047013, 28628672, 34464682]; dibenzo[a,l]pyrene [PMID 31255691]; dienogest [PMID 15288212]; dipyridamole [PMID 15733978]; dorsomorphin [PMID 27188386]; doxorubicin [PMID 29803840]; ethanol [PMID 29432896]; eugenol [PMID 17374397]; fenbuconazole [PMID 15942997]; fructose [PMID 31655124]; fulvestrant [PMID 31601247]; genistein [PMID 20838740, 23019147]; geranylgeraniol [PMID 12371961, 12753293]; gestodene [PMID 12618251]; hydrogen peroxide [PMID 32949572]; icatibant [PMID 16321614]; indometacin [PMID 28628672]; irinotecan [PMID 18927307]; isobutanol [PMID 29432896]; isotretinoin [PMID 15982314]; isovitexin 8-C-beta-glucoside [PMID 26126169]; levonorgestrel [PMID 12618251, 15157790, 15288212].
PLAT is affected by lipopolysaccharide [PMID 35811015]; malathion [PMID 16079077]; medroxyprogesterone acetate [PMID 20823114]; metformin [PMID 1900072]; methotrexate [PMID 21678067]; methylarsonous acid [PMID 24625837]; mevalonic acid [PMID 12371961, 12753293]; mifepristone [PMID 17584828]; nickel sulfate [PMID 16100012, 16780908, 17374397]; nonanedioic acid [PMID 8635147]; norethisterone acetate [PMID 17393018]; norgestimate [PMID 12618251]; notoginsenoside R1 [PMID 8018658, 9220151]; panobinostat [PMID 26272509, 27188386]; pentanal [PMID 26079696]; phenylmercury acetate [PMID 27188386]; phorbol 13-acetate 12-myristate [PMID 3119194, 8018658]; piroxicam [PMID 21858171]; potassium chromate [PMID 22714537]; prednisone [PMID 10452346]; progesterone [PMID 21795739]; propanal [PMID 26079696]; protoporphyrin [PMID 23624237]; quercetin [PMID 11236827, 17478321, 18095365, 18419748, 21632981]; raloxifene hydrochloride [PMID 16167916].
PLAT is affected by retinoid [PMID 7556191]; rifampicin [PMID 24552687]; rofecoxib [PMID 16580899]; silicon dioxide [PMID 25895662]; simvastatin [PMID 12371961, 12753293]; sodium arsenite [PMID 16014739, 29301061, 34032870]; sotorasib [PMID 36139627]; spironolactone [PMID 12424430]; sulforaphane [PMID 32238698]; sulindac [PMID 12628509]; temozolomide [PMID 31758290]; testosterone [PMID 33359661]; trametinib [PMID 36139627]; trichostatin A [PMID 24935251, 26272509, 27188386]; triclosan [PMID 30510588]; urethane [PMID 28818685]; valproic acid [PMID 24383497, 24935251, 26272509, 27188386, 28001369]; vorinostat [PMID 26272509, 27188386]; zearalenone [PMID 36828454]; zoledronic acid [PMID 24714768].
PLAT is in a complex with RORA; SERPINE1 [PMID 14681455, 26324706]; SP1.